Curated chemical-gene interactions, Comparative Toxicogenomics Database (part 13 of 110)
Organism: Homo sapiens

- [NOG protein co-treated with p-Chloromercuribenzoic Acid co-treated with the compound co-treated with 4-(5-benzo(1,3)dioxol-5-yl-4-pyridin-2-yl-1H-imidazol-2-yl)benzamide] results in decreased expression of CALN1 mRNA (PMID 27188386)
- [NOG protein co-treated with Phenylmercuric Acetate co-treated with the compound co-treated with 4-(5-benzo(1,3)dioxol-5-yl-4-pyridin-2-yl-1H-imidazol-2-yl)benzamide] results in decreased expression of CALN1 mRNA (PMID 27188386)
- [NOG protein co-treated with Phenylmercuric Acetate co-treated with the compound co-treated with 4-(5-benzo(1,3)dioxol-5-yl-4-pyridin-2-yl-1H-imidazol-2-yl)benzamide] results in decreased expression of CAMK1D mRNA (PMID 27188386)
- [NOG protein co-treated with trichostatin A co-treated with the compound co-treated with 4-(5-benzo(1,3)dioxol-5-yl-4-pyridin-2-yl-1H-imidazol-2-yl)benzamide] results in decreased expression of CAMK1D mRNA (PMID 27188386)
- [NOG protein co-treated with Valproic Acid co-treated with the compound co-treated with 4-(5-benzo(1,3)dioxol-5-yl-4-pyridin-2-yl-1H-imidazol-2-yl)benzamide] results in decreased expression of CAMK1D mRNA (PMID 27188386)
- [NOG protein co-treated with mercuric bromide co-treated with the compound co-treated with 4-(5-benzo(1,3)dioxol-5-yl-4-pyridin-2-yl-1H-imidazol-2-yl)benzamide] results in increased expression of CAMK2D mRNA (PMID 27188386)
- [NOG protein co-treated with methylmercuric chloride co-treated with the compound co-treated with 4-(5-benzo(1,3)dioxol-5-yl-4-pyridin-2-yl-1H-imidazol-2-yl)benzamide] results in increased expression of CAMK2D mRNA (PMID 27188386)
- [NOG protein co-treated with p-Chloromercuribenzoic Acid co-treated with the compound co-treated with 4-(5-benzo(1,3)dioxol-5-yl-4-pyridin-2-yl-1H-imidazol-2-yl)benzamide] results in increased expression of CAMK2D mRNA (PMID 27188386)
- [NOG protein co-treated with Phenylmercuric Acetate co-treated with the compound co-treated with 4-(5-benzo(1,3)dioxol-5-yl-4-pyridin-2-yl-1H-imidazol-2-yl)benzamide] results in increased expression of CAMK2D mRNA (PMID 27188386)
- [NOG protein co-treated with Vorinostat co-treated with the compound co-treated with 4-(5-benzo(1,3)dioxol-5-yl-4-pyridin-2-yl-1H-imidazol-2-yl)benzamide] results in decreased expression of CAMK2G mRNA (PMID 27188386)
- [NOG protein co-treated with entinostat co-treated with the compound co-treated with 4-(5-benzo(1,3)dioxol-5-yl-4-pyridin-2-yl-1H-imidazol-2-yl)benzamide] results in decreased expression of CAMK2N1 mRNA (PMID 27188386)
- [NOG protein co-treated with mercuric bromide co-treated with the compound co-treated with 4-(5-benzo(1,3)dioxol-5-yl-4-pyridin-2-yl-1H-imidazol-2-yl)benzamide] results in decreased expression of CAMK2N1 mRNA (PMID 27188386)
- [NOG protein co-treated with p-Chloromercuribenzoic Acid co-treated with the compound co-treated with 4-(5-benzo(1,3)dioxol-5-yl-4-pyridin-2-yl-1H-imidazol-2-yl)benzamide] results in decreased expression of CAMK2N1 mRNA (PMID 27188386)
- [NOG protein co-treated with Phenylmercuric Acetate co-treated with the compound co-treated with 4-(5-benzo(1,3)dioxol-5-yl-4-pyridin-2-yl-1H-imidazol-2-yl)benzamide] results in decreased expression of CAMK2N1 mRNA (PMID 27188386)
- [NOG protein co-treated with trichostatin A co-treated with the compound co-treated with 4-(5-benzo(1,3)dioxol-5-yl-4-pyridin-2-yl-1H-imidazol-2-yl)benzamide] results in decreased expression of CAMK2N1 mRNA (PMID 27188386)
- [NOG protein co-treated with Valproic Acid co-treated with the compound co-treated with 4-(5-benzo(1,3)dioxol-5-yl-4-pyridin-2-yl-1H-imidazol-2-yl)benzamide] results in decreased expression of CAMK2N1 mRNA (PMID 27188386)
- [NOG protein co-treated with Phenylmercuric Acetate co-treated with the compound co-treated with 4-(5-benzo(1,3)dioxol-5-yl-4-pyridin-2-yl-1H-imidazol-2-yl)benzamide] results in decreased expression of CAMK2N2 mRNA (PMID 27188386)
- [NOG protein co-treated with Valproic Acid co-treated with the compound co-treated with 4-(5-benzo(1,3)dioxol-5-yl-4-pyridin-2-yl-1H-imidazol-2-yl)benzamide] results in increased expression of CAMK2N2 mRNA (PMID 27188386)
- [NOG protein co-treated with trichostatin A co-treated with the compound co-treated with 4-(5-benzo(1,3)dioxol-5-yl-4-pyridin-2-yl-1H-imidazol-2-yl)benzamide] results in decreased expression of CAMK4 mRNA (PMID 27188386)
- [NOG protein co-treated with Phenylmercuric Acetate co-treated with the compound co-treated with 4-(5-benzo(1,3)dioxol-5-yl-4-pyridin-2-yl-1H-imidazol-2-yl)benzamide] results in decreased expression of CAMKMT mRNA (PMID 27188386)
- [NOG protein co-treated with Phenylmercuric Acetate co-treated with the compound co-treated with 4-(5-benzo(1,3)dioxol-5-yl-4-pyridin-2-yl-1H-imidazol-2-yl)benzamide] results in decreased expression of CAMKV mRNA (PMID 27188386)
- the compound inhibits the reaction [Calcitriol affects the localization of CAMP protein] (PMID 19748465)
- [NOG protein co-treated with Valproic Acid co-treated with the compound co-treated with 4-(5-benzo(1,3)dioxol-5-yl-4-pyridin-2-yl-1H-imidazol-2-yl)benzamide] results in decreased expression of CAMSAP1 mRNA (PMID 27188386)
- [NOG protein co-treated with Phenylmercuric Acetate co-treated with the compound co-treated with 4-(5-benzo(1,3)dioxol-5-yl-4-pyridin-2-yl-1H-imidazol-2-yl)benzamide] results in decreased expression of CAND2 mRNA (PMID 27188386)
- [NOG protein co-treated with entinostat co-treated with the compound co-treated with 4-(5-benzo(1,3)dioxol-5-yl-4-pyridin-2-yl-1H-imidazol-2-yl)benzamide] results in decreased expression of CAP2 mRNA (PMID 27188386)
- [NOG protein co-treated with Valproic Acid co-treated with the compound co-treated with 4-(5-benzo(1,3)dioxol-5-yl-4-pyridin-2-yl-1H-imidazol-2-yl)benzamide] results in decreased expression of CAP2 mRNA (PMID 27188386)
- [NOG protein co-treated with Phenylmercuric Acetate co-treated with the compound co-treated with 4-(5-benzo(1,3)dioxol-5-yl-4-pyridin-2-yl-1H-imidazol-2-yl)benzamide] results in increased expression of CAPN2 mRNA (PMID 27188386)
- [NOG protein co-treated with Valproic Acid co-treated with the compound co-treated with 4-(5-benzo(1,3)dioxol-5-yl-4-pyridin-2-yl-1H-imidazol-2-yl)benzamide] results in increased expression of CAPN3 mRNA (PMID 27188386)
- [NOG protein co-treated with Thimerosal co-treated with the compound co-treated with 4-(5-benzo(1,3)dioxol-5-yl-4-pyridin-2-yl-1H-imidazol-2-yl)benzamide] results in increased expression of CAPN5 mRNA (PMID 27188386)
- [NOG protein co-treated with entinostat co-treated with the compound co-treated with 4-(5-benzo(1,3)dioxol-5-yl-4-pyridin-2-yl-1H-imidazol-2-yl)benzamide] results in decreased expression of CAPN6 mRNA (PMID 27188386)
- [NOG protein co-treated with Panobinostat co-treated with the compound co-treated with 4-(5-benzo(1,3)dioxol-5-yl-4-pyridin-2-yl-1H-imidazol-2-yl)benzamide] results in decreased expression of CAPN6 mRNA (PMID 27188386)
- [NOG protein co-treated with Phenylmercuric Acetate co-treated with the compound co-treated with 4-(5-benzo(1,3)dioxol-5-yl-4-pyridin-2-yl-1H-imidazol-2-yl)benzamide] results in decreased expression of CAPN6 mRNA (PMID 27188386)
- [NOG protein co-treated with trichostatin A co-treated with the compound co-treated with 4-(5-benzo(1,3)dioxol-5-yl-4-pyridin-2-yl-1H-imidazol-2-yl)benzamide] results in decreased expression of CAPN6 mRNA (PMID 27188386)
- [NOG protein co-treated with Valproic Acid co-treated with the compound co-treated with 4-(5-benzo(1,3)dioxol-5-yl-4-pyridin-2-yl-1H-imidazol-2-yl)benzamide] results in decreased expression of CAPN6 mRNA (PMID 27188386)
- [NOG protein co-treated with Vorinostat co-treated with the compound co-treated with 4-(5-benzo(1,3)dioxol-5-yl-4-pyridin-2-yl-1H-imidazol-2-yl)benzamide] results in decreased expression of CAPN6 mRNA (PMID 27188386)
- [NOG protein co-treated with Valproic Acid co-treated with the compound co-treated with 4-(5-benzo(1,3)dioxol-5-yl-4-pyridin-2-yl-1H-imidazol-2-yl)benzamide] results in decreased expression of CAPRIN1 mRNA (PMID 27188386)
- [NOG protein co-treated with p-Chloromercuribenzoic Acid co-treated with the compound co-treated with 4-(5-benzo(1,3)dioxol-5-yl-4-pyridin-2-yl-1H-imidazol-2-yl)benzamide] results in increased expression of CAPS2 mRNA (PMID 27188386)
- [NOG protein co-treated with trichostatin A co-treated with the compound co-treated with 4-(5-benzo(1,3)dioxol-5-yl-4-pyridin-2-yl-1H-imidazol-2-yl)benzamide] results in decreased expression of CAPS2 mRNA (PMID 27188386)
- [NOG protein co-treated with Valproic Acid co-treated with the compound co-treated with 4-(5-benzo(1,3)dioxol-5-yl-4-pyridin-2-yl-1H-imidazol-2-yl)benzamide] results in decreased expression of CAPS2 mRNA (PMID 27188386)
- [NOG protein co-treated with entinostat co-treated with the compound co-treated with 4-(5-benzo(1,3)dioxol-5-yl-4-pyridin-2-yl-1H-imidazol-2-yl)benzamide] results in increased expression of CARD19 mRNA (PMID 27188386)
- [NOG protein co-treated with Valproic Acid co-treated with the compound co-treated with 4-(5-benzo(1,3)dioxol-5-yl-4-pyridin-2-yl-1H-imidazol-2-yl)benzamide] results in increased expression of CARD19 mRNA (PMID 27188386)
- [NOG protein co-treated with Phenylmercuric Acetate co-treated with the compound co-treated with 4-(5-benzo(1,3)dioxol-5-yl-4-pyridin-2-yl-1H-imidazol-2-yl)benzamide] results in increased expression of CARD6 mRNA (PMID 27188386)
- [NOG protein co-treated with Phenylmercuric Acetate co-treated with the compound co-treated with 4-(5-benzo(1,3)dioxol-5-yl-4-pyridin-2-yl-1H-imidazol-2-yl)benzamide] results in decreased expression of CARD8 mRNA (PMID 27188386)
- [NOG protein co-treated with Valproic Acid co-treated with the compound co-treated with 4-(5-benzo(1,3)dioxol-5-yl-4-pyridin-2-yl-1H-imidazol-2-yl)benzamide] results in decreased expression of CARD8 mRNA (PMID 27188386)
- [NOG protein co-treated with Phenylmercuric Acetate co-treated with the compound co-treated with 4-(5-benzo(1,3)dioxol-5-yl-4-pyridin-2-yl-1H-imidazol-2-yl)benzamide] results in decreased expression of CARF mRNA (PMID 27188386)
- [NOG protein co-treated with Valproic Acid co-treated with the compound co-treated with 4-(5-benzo(1,3)dioxol-5-yl-4-pyridin-2-yl-1H-imidazol-2-yl)benzamide] results in decreased expression of CARF mRNA (PMID 27188386)
- [NOG protein co-treated with Phenylmercuric Acetate co-treated with the compound co-treated with 4-(5-benzo(1,3)dioxol-5-yl-4-pyridin-2-yl-1H-imidazol-2-yl)benzamide] results in decreased expression of CARHSP1 mRNA (PMID 27188386)
- [NOG protein co-treated with methylmercuric chloride co-treated with the compound co-treated with 4-(5-benzo(1,3)dioxol-5-yl-4-pyridin-2-yl-1H-imidazol-2-yl)benzamide] results in increased expression of CARM1 mRNA (PMID 27188386)
- [NOG protein co-treated with entinostat co-treated with the compound co-treated with 4-(5-benzo(1,3)dioxol-5-yl-4-pyridin-2-yl-1H-imidazol-2-yl)benzamide] results in increased expression of CARS1 mRNA (PMID 27188386)
- [NOG protein co-treated with mercuric bromide co-treated with the compound co-treated with 4-(5-benzo(1,3)dioxol-5-yl-4-pyridin-2-yl-1H-imidazol-2-yl)benzamide] results in increased expression of CARS1 mRNA (PMID 27188386)
- [NOG protein co-treated with p-Chloromercuribenzoic Acid co-treated with the compound co-treated with 4-(5-benzo(1,3)dioxol-5-yl-4-pyridin-2-yl-1H-imidazol-2-yl)benzamide] results in increased expression of CARS1 mRNA (PMID 27188386)
- [NOG protein co-treated with Valproic Acid co-treated with the compound co-treated with 4-(5-benzo(1,3)dioxol-5-yl-4-pyridin-2-yl-1H-imidazol-2-yl)benzamide] results in decreased expression of CASD1 mRNA (PMID 27188386)
- [NOG protein co-treated with Phenylmercuric Acetate co-treated with the compound co-treated with 4-(5-benzo(1,3)dioxol-5-yl-4-pyridin-2-yl-1H-imidazol-2-yl)benzamide] results in decreased expression of CASKIN1 mRNA (PMID 27188386)
- [NOG protein co-treated with Phenylmercuric Acetate co-treated with the compound co-treated with 4-(5-benzo(1,3)dioxol-5-yl-4-pyridin-2-yl-1H-imidazol-2-yl)benzamide] results in increased expression of CASP10 mRNA (PMID 27188386)
- [NOG protein co-treated with Valproic Acid co-treated with the compound co-treated with 4-(5-benzo(1,3)dioxol-5-yl-4-pyridin-2-yl-1H-imidazol-2-yl)benzamide] results in increased expression of CASP10 mRNA (PMID 27188386)
- the compound inhibits the reaction [pachymic acid results in increased activity of CASP3 protein] (PMID 35524978)
- the compound inhibits the reaction [Penfluridol results in increased cleavage of CASP3 protein] (PMID 35530161)
- the compound promotes the reaction [Silybin results in decreased expression of and results in increased cleavage of CASP3 protein] (PMID 34053323)
- TP53 mutant form inhibits the reaction [the compound results in increased cleavage of CASP3 protein] (PMID 23274516)
- [NOG protein co-treated with belinostat co-treated with the compound co-treated with 4-(5-benzo(1,3)dioxol-5-yl-4-pyridin-2-yl-1H-imidazol-2-yl)benzamide] results in increased expression of CASP8 mRNA (PMID 27188386)
- [NOG protein co-treated with entinostat co-treated with the compound co-treated with 4-(5-benzo(1,3)dioxol-5-yl-4-pyridin-2-yl-1H-imidazol-2-yl)benzamide] results in increased expression of CASP8 mRNA (PMID 27188386)
- [NOG protein co-treated with mercuric bromide co-treated with the compound co-treated with 4-(5-benzo(1,3)dioxol-5-yl-4-pyridin-2-yl-1H-imidazol-2-yl)benzamide] results in increased expression of CASP8 mRNA (PMID 27188386)
- [NOG protein co-treated with Panobinostat co-treated with the compound co-treated with 4-(5-benzo(1,3)dioxol-5-yl-4-pyridin-2-yl-1H-imidazol-2-yl)benzamide] results in increased expression of CASP8 mRNA (PMID 27188386)
- [NOG protein co-treated with p-Chloromercuribenzoic Acid co-treated with the compound co-treated with 4-(5-benzo(1,3)dioxol-5-yl-4-pyridin-2-yl-1H-imidazol-2-yl)benzamide] results in increased expression of CASP8 mRNA (PMID 27188386)
- [NOG protein co-treated with Phenylmercuric Acetate co-treated with the compound co-treated with 4-(5-benzo(1,3)dioxol-5-yl-4-pyridin-2-yl-1H-imidazol-2-yl)benzamide] results in increased expression of CASP8 mRNA (PMID 27188386)
- [NOG protein co-treated with trichostatin A co-treated with the compound co-treated with 4-(5-benzo(1,3)dioxol-5-yl-4-pyridin-2-yl-1H-imidazol-2-yl)benzamide] results in increased expression of CASP8 mRNA (PMID 27188386)
- [NOG protein co-treated with Valproic Acid co-treated with the compound co-treated with 4-(5-benzo(1,3)dioxol-5-yl-4-pyridin-2-yl-1H-imidazol-2-yl)benzamide] results in increased expression of CASP8 mRNA (PMID 27188386)
- [NOG protein co-treated with Vorinostat co-treated with the compound co-treated with 4-(5-benzo(1,3)dioxol-5-yl-4-pyridin-2-yl-1H-imidazol-2-yl)benzamide] results in increased expression of CASP8 mRNA (PMID 27188386)
- [NOG protein co-treated with Valproic Acid co-treated with the compound co-treated with 4-(5-benzo(1,3)dioxol-5-yl-4-pyridin-2-yl-1H-imidazol-2-yl)benzamide] results in increased expression of CASQ2 mRNA (PMID 27188386)
- [NOG protein co-treated with Phenylmercuric Acetate co-treated with the compound co-treated with 4-(5-benzo(1,3)dioxol-5-yl-4-pyridin-2-yl-1H-imidazol-2-yl)benzamide] results in increased expression of CAST mRNA (PMID 27188386)
- [NOG protein co-treated with Valproic Acid co-treated with the compound co-treated with 4-(5-benzo(1,3)dioxol-5-yl-4-pyridin-2-yl-1H-imidazol-2-yl)benzamide] results in increased expression of CAST mRNA (PMID 27188386)
- [NOG protein co-treated with entinostat co-treated with the compound co-treated with 4-(5-benzo(1,3)dioxol-5-yl-4-pyridin-2-yl-1H-imidazol-2-yl)benzamide] results in decreased expression of CASTOR3P mRNA (PMID 27188386)
- [NOG protein co-treated with Valproic Acid co-treated with the compound co-treated with 4-(5-benzo(1,3)dioxol-5-yl-4-pyridin-2-yl-1H-imidazol-2-yl)benzamide] results in decreased expression of CASTOR3P mRNA (PMID 27188386)
- [NOG protein co-treated with Valproic Acid co-treated with the compound co-treated with 4-(5-benzo(1,3)dioxol-5-yl-4-pyridin-2-yl-1H-imidazol-2-yl)benzamide] results in increased expression of CASZ1 mRNA (PMID 27188386)
- the compound inhibits the reaction [Genistein results in increased expression of CAT mRNA] (PMID 20673057)
- the compound inhibits the reaction [Genistein results in increased expression of CAT protein] (PMID 20673057)
- the compound inhibits the reaction [Resveratrol results in increased expression of CAT protein] (PMID 25065674)
- [NOG protein co-treated with Valproic Acid co-treated with the compound co-treated with 4-(5-benzo(1,3)dioxol-5-yl-4-pyridin-2-yl-1H-imidazol-2-yl)benzamide] results in decreased expression of CATSPERG mRNA (PMID 27188386)
- [NOG protein co-treated with mercuric bromide co-treated with the compound co-treated with 4-(5-benzo(1,3)dioxol-5-yl-4-pyridin-2-yl-1H-imidazol-2-yl)benzamide] results in increased expression of CAV1 mRNA (PMID 27188386)
- [NOG protein co-treated with Phenylmercuric Acetate co-treated with the compound co-treated with 4-(5-benzo(1,3)dioxol-5-yl-4-pyridin-2-yl-1H-imidazol-2-yl)benzamide] results in increased expression of CAV1 mRNA (PMID 27188386)
- [NOG protein co-treated with trichostatin A co-treated with the compound co-treated with 4-(5-benzo(1,3)dioxol-5-yl-4-pyridin-2-yl-1H-imidazol-2-yl)benzamide] results in increased expression of CAV1 mRNA (PMID 27188386)
- [NOG protein co-treated with Valproic Acid co-treated with the compound co-treated with 4-(5-benzo(1,3)dioxol-5-yl-4-pyridin-2-yl-1H-imidazol-2-yl)benzamide] results in increased expression of CAV1 mRNA (PMID 27188386)
- [NOG protein co-treated with mercuric bromide co-treated with the compound co-treated with 4-(5-benzo(1,3)dioxol-5-yl-4-pyridin-2-yl-1H-imidazol-2-yl)benzamide] results in increased expression of CAV2 mRNA (PMID 27188386)
- [NOG protein co-treated with p-Chloromercuribenzoic Acid co-treated with the compound co-treated with 4-(5-benzo(1,3)dioxol-5-yl-4-pyridin-2-yl-1H-imidazol-2-yl)benzamide] results in increased expression of CAV2 mRNA (PMID 27188386)
- [NOG protein co-treated with Phenylmercuric Acetate co-treated with the compound co-treated with 4-(5-benzo(1,3)dioxol-5-yl-4-pyridin-2-yl-1H-imidazol-2-yl)benzamide] results in increased expression of CAV2 mRNA (PMID 27188386)
- [NOG protein co-treated with Valproic Acid co-treated with the compound co-treated with 4-(5-benzo(1,3)dioxol-5-yl-4-pyridin-2-yl-1H-imidazol-2-yl)benzamide] results in increased expression of CAV2 mRNA (PMID 27188386)
- [NOG protein co-treated with Phenylmercuric Acetate co-treated with the compound co-treated with 4-(5-benzo(1,3)dioxol-5-yl-4-pyridin-2-yl-1H-imidazol-2-yl)benzamide] results in increased expression of CAVIN1 mRNA (PMID 27188386)
- [NOG protein co-treated with Phenylmercuric Acetate co-treated with the compound co-treated with 4-(5-benzo(1,3)dioxol-5-yl-4-pyridin-2-yl-1H-imidazol-2-yl)benzamide] results in increased expression of CAVIN2 mRNA (PMID 27188386)
- [NOG protein co-treated with Phenylmercuric Acetate co-treated with the compound co-treated with 4-(5-benzo(1,3)dioxol-5-yl-4-pyridin-2-yl-1H-imidazol-2-yl)benzamide] results in decreased expression of CAVIN3 mRNA (PMID 27188386)
- [NOG protein co-treated with trichostatin A co-treated with the compound co-treated with 4-(5-benzo(1,3)dioxol-5-yl-4-pyridin-2-yl-1H-imidazol-2-yl)benzamide] results in decreased expression of CAVIN3 mRNA (PMID 27188386)
- [NOG protein co-treated with Valproic Acid co-treated with the compound co-treated with 4-(5-benzo(1,3)dioxol-5-yl-4-pyridin-2-yl-1H-imidazol-2-yl)benzamide] results in decreased expression of CAVIN3 mRNA (PMID 27188386)
- [NOG protein co-treated with entinostat co-treated with the compound co-treated with 4-(5-benzo(1,3)dioxol-5-yl-4-pyridin-2-yl-1H-imidazol-2-yl)benzamide] results in decreased expression of CBFB mRNA (PMID 27188386)
- [NOG protein co-treated with methylmercuric chloride co-treated with the compound co-treated with 4-(5-benzo(1,3)dioxol-5-yl-4-pyridin-2-yl-1H-imidazol-2-yl)benzamide] results in increased expression of CBL mRNA (PMID 27188386)
- [NOG protein co-treated with trichostatin A co-treated with the compound co-treated with 4-(5-benzo(1,3)dioxol-5-yl-4-pyridin-2-yl-1H-imidazol-2-yl)benzamide] results in decreased expression of CBLB mRNA (PMID 27188386)
- [NOG protein co-treated with Valproic Acid co-treated with the compound co-treated with 4-(5-benzo(1,3)dioxol-5-yl-4-pyridin-2-yl-1H-imidazol-2-yl)benzamide] results in decreased expression of CBLB mRNA (PMID 27188386)
- [NOG protein co-treated with entinostat co-treated with the compound co-treated with 4-(5-benzo(1,3)dioxol-5-yl-4-pyridin-2-yl-1H-imidazol-2-yl)benzamide] results in increased expression of CBLC mRNA (PMID 27188386)
- [NOG protein co-treated with Panobinostat co-treated with the compound co-treated with 4-(5-benzo(1,3)dioxol-5-yl-4-pyridin-2-yl-1H-imidazol-2-yl)benzamide] results in increased expression of CBLC mRNA (PMID 27188386)
- [NOG protein co-treated with entinostat co-treated with the compound co-treated with 4-(5-benzo(1,3)dioxol-5-yl-4-pyridin-2-yl-1H-imidazol-2-yl)benzamide] results in increased expression of CBLN1 mRNA (PMID 27188386)
- [NOG protein co-treated with Valproic Acid co-treated with the compound co-treated with 4-(5-benzo(1,3)dioxol-5-yl-4-pyridin-2-yl-1H-imidazol-2-yl)benzamide] results in increased expression of CBR1 mRNA (PMID 27188386)
- [NOG protein co-treated with entinostat co-treated with the compound co-treated with 4-(5-benzo(1,3)dioxol-5-yl-4-pyridin-2-yl-1H-imidazol-2-yl)benzamide] results in increased expression of CBR3 mRNA (PMID 27188386)
- [NOG protein co-treated with entinostat co-treated with the compound co-treated with 4-(5-benzo(1,3)dioxol-5-yl-4-pyridin-2-yl-1H-imidazol-2-yl)benzamide] results in increased expression of CBS mRNA (PMID 27188386)
- [NOG protein co-treated with methylmercuric chloride co-treated with the compound co-treated with 4-(5-benzo(1,3)dioxol-5-yl-4-pyridin-2-yl-1H-imidazol-2-yl)benzamide] results in increased expression of CBS mRNA (PMID 27188386)
- [NOG protein co-treated with trichostatin A co-treated with the compound co-treated with 4-(5-benzo(1,3)dioxol-5-yl-4-pyridin-2-yl-1H-imidazol-2-yl)benzamide] results in increased expression of CBS mRNA (PMID 27188386)
- [NOG protein co-treated with Valproic Acid co-treated with the compound co-treated with 4-(5-benzo(1,3)dioxol-5-yl-4-pyridin-2-yl-1H-imidazol-2-yl)benzamide] results in increased expression of CBS mRNA (PMID 27188386)
- [NOG protein co-treated with Phenylmercuric Acetate co-treated with the compound co-treated with 4-(5-benzo(1,3)dioxol-5-yl-4-pyridin-2-yl-1H-imidazol-2-yl)benzamide] results in decreased expression of CBX1 mRNA (PMID 27188386)
- [NOG protein co-treated with trichostatin A co-treated with the compound co-treated with 4-(5-benzo(1,3)dioxol-5-yl-4-pyridin-2-yl-1H-imidazol-2-yl)benzamide] results in decreased expression of CBX2 mRNA (PMID 27188386)
- [NOG protein co-treated with Valproic Acid co-treated with the compound co-treated with 4-(5-benzo(1,3)dioxol-5-yl-4-pyridin-2-yl-1H-imidazol-2-yl)benzamide] results in decreased expression of CBX2 mRNA (PMID 27188386)
- [NOG protein co-treated with p-Chloromercuribenzoic Acid co-treated with the compound co-treated with 4-(5-benzo(1,3)dioxol-5-yl-4-pyridin-2-yl-1H-imidazol-2-yl)benzamide] results in decreased expression of CBX5 mRNA (PMID 27188386)
- [NOG protein co-treated with Phenylmercuric Acetate co-treated with the compound co-treated with 4-(5-benzo(1,3)dioxol-5-yl-4-pyridin-2-yl-1H-imidazol-2-yl)benzamide] results in decreased expression of CBX5 mRNA (PMID 27188386)
- [NOG protein co-treated with trichostatin A co-treated with the compound co-treated with 4-(5-benzo(1,3)dioxol-5-yl-4-pyridin-2-yl-1H-imidazol-2-yl)benzamide] results in decreased expression of CBX5 mRNA (PMID 27188386)
- [NOG protein co-treated with Valproic Acid co-treated with the compound co-treated with 4-(5-benzo(1,3)dioxol-5-yl-4-pyridin-2-yl-1H-imidazol-2-yl)benzamide] results in decreased expression of CBX5 mRNA (PMID 27188386)
- [NOG protein co-treated with Phenylmercuric Acetate co-treated with the compound co-treated with 4-(5-benzo(1,3)dioxol-5-yl-4-pyridin-2-yl-1H-imidazol-2-yl)benzamide] results in decreased expression of CBX7 mRNA (PMID 27188386)
- [NOG protein co-treated with mercuric bromide co-treated with the compound co-treated with 4-(5-benzo(1,3)dioxol-5-yl-4-pyridin-2-yl-1H-imidazol-2-yl)benzamide] results in increased expression of CC2D1B mRNA (PMID 27188386)
- [NOG protein co-treated with p-Chloromercuribenzoic Acid co-treated with the compound co-treated with 4-(5-benzo(1,3)dioxol-5-yl-4-pyridin-2-yl-1H-imidazol-2-yl)benzamide] results in increased expression of CC2D1B mRNA (PMID 27188386)
- [NOG protein co-treated with Phenylmercuric Acetate co-treated with the compound co-treated with 4-(5-benzo(1,3)dioxol-5-yl-4-pyridin-2-yl-1H-imidazol-2-yl)benzamide] results in increased expression of CC2D1B mRNA (PMID 27188386)
- [NOG protein co-treated with Valproic Acid co-treated with the compound co-treated with 4-(5-benzo(1,3)dioxol-5-yl-4-pyridin-2-yl-1H-imidazol-2-yl)benzamide] results in decreased expression of CCAR1 mRNA (PMID 27188386)
- [NOG protein co-treated with mercuric bromide co-treated with the compound co-treated with 4-(5-benzo(1,3)dioxol-5-yl-4-pyridin-2-yl-1H-imidazol-2-yl)benzamide] results in decreased expression of CCBE1 mRNA (PMID 27188386)
- [NOG protein co-treated with p-Chloromercuribenzoic Acid co-treated with the compound co-treated with 4-(5-benzo(1,3)dioxol-5-yl-4-pyridin-2-yl-1H-imidazol-2-yl)benzamide] results in decreased expression of CCBE1 mRNA (PMID 27188386)
- [NOG protein co-treated with Phenylmercuric Acetate co-treated with the compound co-treated with 4-(5-benzo(1,3)dioxol-5-yl-4-pyridin-2-yl-1H-imidazol-2-yl)benzamide] results in decreased expression of CCBE1 mRNA (PMID 27188386)
- [NOG protein co-treated with Valproic Acid co-treated with the compound co-treated with 4-(5-benzo(1,3)dioxol-5-yl-4-pyridin-2-yl-1H-imidazol-2-yl)benzamide] results in increased expression of CCBE1 mRNA (PMID 27188386)
- [NOG protein co-treated with mercuric bromide co-treated with the compound co-treated with 4-(5-benzo(1,3)dioxol-5-yl-4-pyridin-2-yl-1H-imidazol-2-yl)benzamide] results in decreased expression of CCDC102A mRNA (PMID 27188386)
- [NOG protein co-treated with Phenylmercuric Acetate co-treated with the compound co-treated with 4-(5-benzo(1,3)dioxol-5-yl-4-pyridin-2-yl-1H-imidazol-2-yl)benzamide] results in decreased expression of CCDC102A mRNA (PMID 27188386)
- [NOG protein co-treated with Valproic Acid co-treated with the compound co-treated with 4-(5-benzo(1,3)dioxol-5-yl-4-pyridin-2-yl-1H-imidazol-2-yl)benzamide] results in decreased expression of CCDC102A mRNA (PMID 27188386)
- [NOG protein co-treated with Valproic Acid co-treated with the compound co-treated with 4-(5-benzo(1,3)dioxol-5-yl-4-pyridin-2-yl-1H-imidazol-2-yl)benzamide] results in decreased expression of CCDC102B mRNA (PMID 27188386)
- [NOG protein co-treated with entinostat co-treated with the compound co-treated with 4-(5-benzo(1,3)dioxol-5-yl-4-pyridin-2-yl-1H-imidazol-2-yl)benzamide] results in decreased expression of CCDC121 mRNA (PMID 27188386)
- [NOG protein co-treated with p-Chloromercuribenzoic Acid co-treated with the compound co-treated with 4-(5-benzo(1,3)dioxol-5-yl-4-pyridin-2-yl-1H-imidazol-2-yl)benzamide] results in decreased expression of CCDC121 mRNA (PMID 27188386)
- [NOG protein co-treated with Phenylmercuric Acetate co-treated with the compound co-treated with 4-(5-benzo(1,3)dioxol-5-yl-4-pyridin-2-yl-1H-imidazol-2-yl)benzamide] results in decreased expression of CCDC121 mRNA (PMID 27188386)
- [NOG protein co-treated with Phenylmercuric Acetate co-treated with the compound co-treated with 4-(5-benzo(1,3)dioxol-5-yl-4-pyridin-2-yl-1H-imidazol-2-yl)benzamide] results in increased expression of CCDC126 mRNA (PMID 27188386)
- [NOG protein co-treated with entinostat co-treated with the compound co-treated with 4-(5-benzo(1,3)dioxol-5-yl-4-pyridin-2-yl-1H-imidazol-2-yl)benzamide] results in increased expression of CCDC13 mRNA (PMID 27188386)
- [NOG protein co-treated with Phenylmercuric Acetate co-treated with the compound co-treated with 4-(5-benzo(1,3)dioxol-5-yl-4-pyridin-2-yl-1H-imidazol-2-yl)benzamide] results in increased expression of CCDC13 mRNA (PMID 27188386)
- [NOG protein co-treated with entinostat co-treated with the compound co-treated with 4-(5-benzo(1,3)dioxol-5-yl-4-pyridin-2-yl-1H-imidazol-2-yl)benzamide] results in decreased expression of CCDC136 mRNA (PMID 27188386)
- [NOG protein co-treated with mercuric bromide co-treated with the compound co-treated with 4-(5-benzo(1,3)dioxol-5-yl-4-pyridin-2-yl-1H-imidazol-2-yl)benzamide] results in decreased expression of CCDC136 mRNA (PMID 27188386)
- [NOG protein co-treated with Panobinostat co-treated with the compound co-treated with 4-(5-benzo(1,3)dioxol-5-yl-4-pyridin-2-yl-1H-imidazol-2-yl)benzamide] results in decreased expression of CCDC136 mRNA (PMID 27188386)
- [NOG protein co-treated with p-Chloromercuribenzoic Acid co-treated with the compound co-treated with 4-(5-benzo(1,3)dioxol-5-yl-4-pyridin-2-yl-1H-imidazol-2-yl)benzamide] results in decreased expression of CCDC136 mRNA (PMID 27188386)
- [NOG protein co-treated with Phenylmercuric Acetate co-treated with the compound co-treated with 4-(5-benzo(1,3)dioxol-5-yl-4-pyridin-2-yl-1H-imidazol-2-yl)benzamide] results in decreased expression of CCDC136 mRNA (PMID 27188386)
- [NOG protein co-treated with trichostatin A co-treated with the compound co-treated with 4-(5-benzo(1,3)dioxol-5-yl-4-pyridin-2-yl-1H-imidazol-2-yl)benzamide] results in decreased expression of CCDC136 mRNA (PMID 27188386)

Compound: dorsomorphin (MeSH C516138)
